ABR
Organism: Homo sapiens
Identifier: Q12979
Protein name: Active breakpoint cluster region-related protein

Regulation collected from pathway and interaction resources:
CREB1 (Cyclic AMP-responsive element-binding protein 1) activates ABR [SPIKE; PMID 20864035]
AR (Androgen receptor) regulates transcription of ABR [HTRIdb; PMID 20610535]
hsa-miR-762 targets the mRNA of ABR [miRTarBase; PMID 31823748]
Binding partners, no direction known: ABL1 [DOMINO, SPIKE; PMID 17474147]; ADRA1A [HPRD, SPIKE; PMID 15525470, 17145710]

Intercellular roles and location: intracellular